ANXA7 enhances TIA1 axon transport to counteract pathological aggregation in neurons
Annexin A7 enhances TIA1 axonal trafficking to counteract pathological aggregation in neurons. Yu Feng, et al. EMBO J. 2025 Dec;44(24). PMC12706091, F8

Left: ANXA7 promotes the recruitment of TIA1 granules to dynein, facilitating their retrograde axon trafficking. By delivering RNPs back to the soma for degradation, this mechanism is essential for maintaining axon integrity and function. Right: Focal Ca²⁺ elevation or ANXA7 knockdown disrupts ANXA7’s function as an affinity enhancer, causing TIA1-RNPs to detach from dynein and accumulate in focal axonal regions where Ca²⁺ surges persist. These pathological aggregates drive axonopathy and neurodegeneration both in vitro and in vivo. Conversely, restoring ANXA7 expression rescues transport defects and prevents aberrant TIA1 aggregation, highlighting the therapeutic potential of targeting this pathway in neurodegenerative diseases

Candidate Homo sapiens genes, from OCR of the figure and alias matching: ANXA7, TARDBP, GTF2H1, SQSTM1, KHDRBS1, NUP62, DCTN4, DYNC1H1, DYNC1I1, DYNC1I2, DYNC1LI1, DYNC1LI2, DYNLL1, DYNLL2, DYNLRB1, DYNLRB2, DYNLT1, DYNLT3, DYNC2H1, DYNC2LI1, DYNLT2B, DYNC2I1, DYNC2I2, DNAI7, DNAH1, DNAH10, DNAH12, DNAH14, DNAH2, DNAH3, DNAH6, DNAH7, DNAI3, DNAI4, DNAH11, DNAH17, DNAH5, DNAH8, DNAH9, DNAI1, DNAI2, DNAL1, DNAL4, DYNLT2
